Pathway figure: Changes in mitochondrial function and metabolic pathways in diabetes and heart failure alter metabolite driven PTM of proteins
Paper: Post‐translational modifications of the cardiac proteome in diabetes and heart failure. Adam R. Wende. Proteomics Clin Appl. 2016 Jan;10(1):25-38. PMC4698356, F1
Candidate Homo sapiens genes, from OCR of the figure and alias matching: AZU1, HDLBP, SLBP, STAM2, HEBP1, OGT, EOGT, POMGNT1, POMGNT2, OGA

Caption: Changes in mitochondrial function and metabolic pathways in diabetes and heart failure alter metabolite driven PTM of proteins. The decreased mitochondrial oxidative capacity results in increased flux through nonmetabolic pathways such as glucose to the hexosamine biosynthetic pathway and altered NAD+ and acetyl‐CoA levels. Together these changes alter protein O‐GlcNAcylation (G) via O‐GlcNAcase (OGA) and O‐GlcNAc transferase (OGT) and acetylation (A) via lysine acetyl transferases (KATs) and lysine deacetylases (KDACs). The altered PTMs can acutely regulate function by modifying contractile and oxidative machinery or by modifying chromatin to change gene expression hours, years, and possibly decades later.
